Organism: Psychromonadaceae/Aeromonadales
Source: RegPrecise 3
Regulator type: Transcription factor
Regulation mode: repressor
Genomes: Moritella sp. PE36 (13 genes); Psychromonas sp. CNPT3 (13 genes); Psychromonas ingrahamii 37 (9 genes); Aeromonas hydrophila subsp. hydrophila ATCC 7966 (13 genes); Aeromonas salmonicida subsp. salmonicida A449 (12 genes); Tolumonas auensis DSM 9187 (10 genes)
Most common sites: TACTGTTTAAAAAAACAGTA, TACTGTATGAATAGACAGTA, ACCTGTCTATTCATCCAGTA, TGCTGGATACTTATCCAGTT, CACTGTATATACTGCCAGTG, CACTGTATGAACGTACAATA

Regulated gene orthologs, most conserved first:
- lexA (SOS-response repressor and protease LexA (EC 3.4.21.88)): 6 of 6 genomes (PE36_16374, PCNPT3_02010, Ping_0108, AHA_0183, ASA_4206, Tola_0146)
- recA (Recombinase A): 6 of 6 genomes (PE36_23016, PCNPT3_13378, Ping_3381, AHA_3716, ASA_3809, Tola_2731)
- ruvA (Holliday junction DNA helicase RuvA): 6 of 6 genomes (PE36_02589, PCNPT3_11040, Ping_0718, AHA_3648, ASA_0735, Tola_2712)
- ruvB (Holliday junction DNA helicase RuvB): 6 of 6 genomes (PE36_02584, PCNPT3_11035, Ping_0719, AHA_3647, ASA_0736, Tola_2711)
- uvrD (ATP-dependent DNA helicase II): 6 of 6 genomes (PE36_15844, PCNPT3_01364, Ping_0008, AHA_0220, ASA_4174, Tola_0349)
- recN (DNA repair protein RecN): 6 of 6 genomes (PE36_05748, PCNPT3_10460, Ping_0914, AHA_2986, ASA_2999, Tola_2260)
- dinB (DNA polymerase IV (EC 2.7.7.7)): 5 of 6 genomes (PE36_21990, PCNPT3_05579, AHA_1145, ASA_3190, Tola_0804)
- topB (DNA topoisomerase III (EC 5.99.1.2)): 5 of 6 genomes (PE36_16620, PCNPT3_08640, Ping_2461, AHA_4047, ASA_0267)
- recG (ATP-dependent DNA helicase RecG (EC 3.6.1.-)): 4 of 6 genomes (PE36_16064, AHA_0284, ASA_4113, Tola_0241)
- yebG (SOS regulon DNA damage-inducible protein): 4 of 6 genomes (PE36_11847, PCNPT3_06468, Ping_2220, AHA_2277)
- uvrA (Excinuclease ABC subunit A): 4 of 6 genomes (PCNPT3_12972, AHA_3955, ASA_3999, Tola_0231)
- polB (DNA polymerase II (EC 2.7.7.7)): 3 of 6 genomes (PE36_19455, AHA_2107, ASA_2190)
- SSF52540 (hypothetical protein, P-loop containing nucleoside triphosphate hydrolase family): 3 of 6 genomes (PE36_14089, PCNPT3_06983, Ping_2235)
- radA (DNA repair protein RadA): 2 of 6 genomes (PE36_11322, PCNPT3_07108)
- recX (Regulatory protein RecX): 2 of 6 genomes (AHA_3715, ASA_3810)

Regulog: LexA - Psychromonadaceae/Aeromonadales
Biological process: SOS response
Effector: DNA damage
Regulator family: LexA
